CACNA1C gain-of-function mutation
KEGG variant 775v2, Homo sapiens
Type: Gain of function
Gene: CACNA1C  voltage-dependent L-type calcium channel subunit alpha-1C isoform 18

[Variations]
mutations; OmimVar: 114205

[Networks]
Calcium signaling (nt06528)

[Diseases]
Long QT syndrome (H00720)

[References]
Chen L et al. Ventricular voltage-gated ion channels: Detection, characteristics, mechanisms, and drug safety evaluation. Clin Transl Med 11:e530 (2021) PMID:34709746
Wemhoner K et al. Gain-of-function mutations in the calcium channel CACNA1C (Cav1.2) cause non-syndromic long-QT but not Timothy syndrome. J Mol Cell Cardiol 80:186-95 (2015) PMID:25633834
